MNXR196948: reaction in the MetaNetX namespace

Reaction: (2E,4Z,5E)-2-hydroxy-7-oxo-(2-oxoethylidene)hepta-2,5-dienoate (MNXM1368547) = 2-hydroxy-4-[(1E)-3-oxoprop-1-en-1-yl]-2H-pyran-6-carboxylate (MNXM164134)
Mass and charge balanced.
Compounds:
- (2E,4Z,5E)-2-hydroxy-7-oxo-(2-oxoethylidene)hepta-2,5-dienoate (MNXM1368547; seedM:cpd34039), C9H7O5, charge -1, SMILES O=C/C=C/C(=C/C(=O)C(=O)[O-])CC=O
- 2-hydroxy-4-[(1E)-3-oxoprop-1-en-1-yl]-2H-pyran-6-carboxylate (MNXM164134; metacycM:CPD-18127), C9H7O5, charge -1, SMILES O=C/C=C/C1=CC(O)OC(C(=O)[O-])=C1

The same reaction in each source database:
- ModelSEED rxn44432: (2E,4Z,5E)-2-hydroxy-7-oxo-(2-oxoethylidene)hepta-2,5-dienoate = 2-hydroxy-4-[(1E)-3-oxoprop-1-en-1-yl]-2H-pyran-6-carboxylate
